Reaction: Enzyme-Glutathione-Phosphate-Spermidine complex <-> Enzyme-Glutathionylspermidine complex (SABIO-RK)

Trypanosoma brucei: trypanothione synthase (EC 6.3.1.9), tryS (Q8IEX1). Source: Dissecting the catalytic mechanism of Trypanosoma brucei trypanothione synthetase by kinetic analysis and computational modeling (PMID 23814051).
  Enzyme-Glutathione-Phosphate-Spermidine complex => Enzyme-Glutathionylspermidine complex